Proinflammatory signaling pathways induced by SP-C BRICHOS mutants
Endoplasmic Reticulum Stress Induced by Surfactant Protein C BRICHOS Mutants Promotes Proinflammatory Signaling by Epithelial Cells. Jean Ann Maguire, et al. Am J Respir Cell Mol Biol. 2011 Mar;44(3):404-414. PMC3095939, F9

Proinflammatory signaling pathways induced by SP-C BRICHOS mutants. Expression of SP-C BRICHOS mutants (SP-CΔexon4 and SP-CL188Q) induce an unfolded protein response, in part via activation of a canonical endoplasmic reticulum stress–sensing pathway, using insulin response element 1 (IRE1). Conformational changes in the cytosolic domain of IRE1, which allow for binding to TNF-α receptor–associated factor 2 (TRAF2), can interface with both NFκB and mitogen-activated protein kinase (MAPK) pathways. IRE1–TRAF2 activates JNK through phosphorylation, with phospho-JNK subsequently activating the transcription factor, activating protein 1 (AP1). Nuclear translocation of AP-1 leads to an upregulation of IL-8 release. Inhibition of IL-8 release by SP600125 treatment indicates that JNK signaling represents the major pathway mediating the proinflammatory cytokine response. With more severe misfolding, as observed with SP-CΔexon4, the IRE1–TRAF2 complex can also recruit IκB kinase (IKK), which phosphorylates and removes the IκB inhibitory subunit of NFκB. 4-PBA treatment downregulates NFκB, but not IL-8 release, and suggests that NFκB does not play a significant role in the inflammatory response of this system. P, phosphorylation modification.

Text mining of the figure suggests these Homo sapiens genes: IKBKB, NFKB1, CHUK, ERN1, JUND, RELA, IKBKG, RELB, JUN, CXCL8, REL, FOSL1, JUNB, FOSL2, NFKB2, FOS, FOSB, MAPK8, MAPK10, MAPK9
